Pathway: L-isoleucine biosynthesis
Organism: Leptospira borgpetersenii serovar Hardjo-bovis (strain L550)

Class: Amino-acid biosynthesis

Sub-pathway: L-isoleucine from 2-oxobutanoate
Step 2 of 4: Ketol-acid reductoisomerase (NADP(+)), gene ilvC (LBL_0149), UniProt Q056H8, EC 1.1.1.86
  (2R)-2,3-dihydroxy-3-methylbutanoate + NADP(+) = (2S)-2-acetolactate + NADPH + H(+) [RHEA:22068]
  (2R,3R)-2,3-dihydroxy-3-methylpentanoate + NADP(+) = (S)-2-ethyl-2-hydroxy-3-oxobutanoate + NADPH + H(+) [RHEA:13493]
  Cofactors: Mg(2+)
  Evidence for the pathway: by sequence model
Step 3 of 4: Dihydroxy-acid dehydratase, gene ilvD (LBL_0987), UniProt Q053H5, EC 4.2.1.9
  (2R)-2,3-dihydroxy-3-methylbutanoate => 3-methyl-2-oxobutanoate + H2O [RHEA:24809]
  (2R,3R)-2,3-dihydroxy-3-methylpentanoate => (S)-3-methyl-2-oxopentanoate + H2O [RHEA:27694]
  Cofactors: [2Fe-2S] cluster, Mg(2+)
  Function: Functions in the biosynthesis of branched-chain amino acids. Catalyzes the dehydration of (2R,3R)-2,3-dihydroxy-3-methylpentanoate (2,3-dihydroxy-3-methylvalerate) into 2-oxo-3-methylpentanoate (2-oxo-3-methylvalerate) and of (2R)-2,3-dihydroxy-3-methylbutanoate (2,3-dihydroxyisovalerate) into 2-oxo-3-methylbutanoate (2-oxoisovalerate), the penultimate precursor to L-isoleucine and L-valine, respectively.
  Evidence for the pathway: by sequence model
